Pathway: polypeptide chain elongation
Organism: Psychrobacter arcticus (strain DSM 17307 / VKM B-2377 / 273-4)

Class: Protein biosynthesis

Member: Elongation factor P, gene efp (Psyc_1680), UniProt Q4FR30
  Location: Cytoplasm
  Function: Involved in peptide bond synthesis. Alleviates ribosome stalling that occurs when 3 or more consecutive Pro residues or the sequence PPG is present in a protein, possibly by augmenting the peptidyl transferase activity of the ribosome. Modification of Lys-34 is required for alleviation.
  Evidence for the pathway: by sequence model
